MNXR104995: L-Tyrosine oxidase

Reaction: 3-(4-hydroxyphenyl)pyruvate + NH4(+) + H2O2 = O2 + L-tyrosine + H2O
Mass and charge balanced.
Compounds:
- 3-(4-hydroxyphenyl)pyruvate (MNXM153; chebi:36242), C9H7O4, charge -1, SMILES O=C([O-])C(=O)CC1=CC=C(O)C=C1
- NH4(+) (MNXM729302; chebi:28938), H4N, charge 1, SMILES [H][N+]([H])([H])[H]
- H2O2 (MNXM732620; chebi:16240), H2O2, charge 0, SMILES [H]OO[H]
- O2 (MNXM735438; chebi:15379), O2, charge 0, SMILES O=O
- L-tyrosine (MNXM76; chebi:58315), C9H11NO3, charge 0, SMILES [NH3+][C@@H](CC1=CC=C(O)C=C1)C(=O)[O-]
- H2O (WATER; mnx:WATER), H2O, charge 0, SMILES [H]O[H]
EC numbers: 1.4.3.2 (L-amino-acid oxidase)

The same reaction in each source database:
- BiGG TYROX (L-Tyrosine oxidase): 3-(4-Hydroxyphenyl)pyruvate + Hydrogen peroxide + Ammonium = H2O H2O + O2 O2 + L-Tyrosine
- KEGG R00729 (L-tyrosine:oxygen oxidoreductase (deaminating)): L-Tyrosine + H2O + Oxygen <=> 3-(4-Hydroxyphenyl)pyruvate + Ammonia + Hydrogen peroxide
- MetaCyc RXN-12487: L-tyrosine + H2O + dioxygen => 3-(4-hydroxyphenyl)pyruvate + ammonium + hydrogen peroxide
- Rhea 61248: L-tyrosine + O2 + H2O = 3-(4-hydroxyphenyl)pyruvate + H2O2 + NH4(+)
- SABIO-RK 1092: H2O + L-Tyrosine + O2 = NH3 + H2O2 + 3-(4-Hydroxyphenyl)pyruvate
- ModelSEED rxn00522 (L-Tyrosine:oxygen oxidoreductase (deaminating); L-amino acid oxidase; Ophio-amino-acid oxidase; R00729): H2O + O2 + L-Tyrosine = NH3 + H2O2 + p-hydroxyphenylpyruvate
- ModelSEED rxn38890 (L-amino acid oxidase; L-AMINO-ACID-OXIDASE-RXN.p.chlamyexp.P-HYDROXY-PHENYLPYRUVATE_TYR; L-Tyrosine:oxygen oxidoreductase (deaminating); Ophio-amino-acid oxidase): H2O + O2 + L-Tyrosine = NH3 + H2O2 + p-hydroxyphenylpyruvate
- ModelSEED rxn42922: H2O + O2 + L-Tyrosine = H2O2 + p-hydroxyphenylpyruvate + NH4+
- VMH HMR_6770: Water + O2 + L-tyrosine => Hydrogen peroxide + Ammonium + 3-(4-hydroxyphenyl)pyruvate
